DCC: pathway-derived functional interactions
Reactome functional interaction network. Organism: Homo sapiens.

- DCC acts on [activation, catalysis, same complex, shared input] CDC42, RAC1.
- DCC acts on [activation, same complex, shared input] PITPNA, TRIO.
- DCC acts on [activation] MAP1B, MAP2K1, MAP2K2, PLCG1, RHOA.
- DCC acts on [catalysis] NFATC2, NFATC3, NFATC4.
- DCC acts on and is acted on by [catalysis] CASP3.
- DCC is acted on by [activation, same complex, same reaction, shared input] FYN.
- DCC is acted on by [catalysis, same complex, shared input] SRC.
- DCC is functionally linked, without direction, to [same complex, shared input] ABLIM1, ABLIM2, ABLIM3, APPL1, BCAR1, CASP9, DOCK1, DSCAM, ELMO1, EZR, MYO10, NCK1, NTN1, NTN4, PAK1, PTK2, PTPN11, ROBO1, ROBO3, SIAH1, SIAH2, SLIT1, SLIT2, SLIT3, UNC5A, UNC5B, UNC5C, UNC5D, WASL, YES1.